fw
Organism: Drosophila melanogaster

Receptors in cell-cell communication lists:
- ItgaPS4 (Integrin alpha-PS4): listed by FlyPhoneDB2; other; moderate rank; prediction
- fw: listed by FlyPhoneDB2; other; high rank; annotation
- wit: listed by FlyPhoneDB2; other; moderate rank; prediction